NT5DC2: innate immunity interactions
Curated in InnateDB. Organism: Homo sapiens.

Complex of 19 interactors (physical association). anti tag coimmunoprecipitation, epithelial cell, embryonic kidney cell line, PMID 21903422